Organism: Homo sapiens
Source: CollecTRI2
Regulator class: transcription cofactor
Content: signed links from curated resources and from text mining of abstracts (ExTRI2); counts in brackets are statements of an increase or a decrease

Activated targets (8):
- CCND1 (cyclin D1): ExTRI2 (2 up, 1 down); PMID 35558931, 29477054, 28081740
- TP53 (tumor protein p53): ExTRI2; PMID 27432897
- FBXO32 (F-box protein 32): ExTRI2; PMID 36961398
- AKT1 (AKT serine/threonine kinase 1): ExTRI2 (2 up, 0 down); PMID 30510432, 33387087, 29324313
- PEX5 (peroxisomal biogenesis factor 5): ExTRI2; PMID 28724525
- CTNNB1 (catenin beta 1): ExTRI2 (2 up, 1 down); PMID 35558931, 29477054, 28081740
- TFAP2C (transcription factor AP-2 gamma): ExTRI2; PMID 35864973
- MYC (MYC proto-oncogene, bHLH transcription factor): ExTRI2 (3 up, 1 down); PMID 35558931, 29477054, 28081740, 32606764

Repressed targets (8):
- CDH1 (cadherin 1): ExTRI2 (0 up, 2 down); PMID 32882276, 31409898
- CEP192 (centrosomal protein 192): ExTRI2; PMID 34672905
- CTNNA1 (catenin alpha 1): ExTRI2; PMID 31409898
- DUSP6 (dual specificity phosphatase 6): ExTRI2; PMID 32606764
- GPX4 (glutathione peroxidase 4): ExTRI2; PMID 37644905
- HUWE1 (HECT, UBA and WWE domain containing E3 ubiquitin protein ligase 1): ExTRI2; PMID 35921902
- TRAF6 (TNF receptor associated factor 6): ExTRI2; PMID 34524943
- VCL (vinculin): ExTRI2; PMID 31409898

Targets with no sign in the literature, given a positive sign by the database's default rules (3):
- BAX (BCL2 associated X, apoptosis regulator): ExTRI2; PMID 30510432
- CNTROB (centrobin, centriole duplication and spindle assembly protein): ExTRI2; PMID 33491649
- BCL2 (BCL2 apoptosis regulator): ExTRI2; PMID 30510432

Regulator: TRIM37 (tripartite motif containing 37)
